Ivd, isovaleryl coenzyme A dehydrogenase (Mus musculus)
=======================================================

Lipid-related gene in the LIPID MAPS Proteome Database (LMP006446). Gene ID 56357. UniProt Q9JHI5.

Synonyms: 1300016K07Rik; 6720455E18Rik; AI463340
Alternate names: isovaleryl-CoA dehydrogenase, mitochondrial; isovaleryl dehydrogenase
Map Location: 2 E4-E5 2
EC Number: 1.3.8.4
Catalytic Activity: Isovaleryl-CoA + electron-transfer flavoprotein = 3-methylcrotonyl-CoA + reduced electron-transfer flavoprotein.
Cofactor: Name=FAD; Xref=ChEBI:CHEBI:57692;
Pathway: Amino-acid degradation; L-leucine degradation; (S)-3- hydroxy-3-methylglutaryl-CoA from 3-isovaleryl-CoA: step 1/3.
Ptm: Acetylation of Lys-76 is observed in liver mitochondria from fasted mice but not from fed mice. {ECO:0000269 PubMed:23576753}.
Similarity: Belongs to the acyl-CoA dehydrogenase family. {ECO:0000305}.
Subcellular Location: Mitochondrion matrix.
Subunit: Homotetramer. {ECO:0000250}.
KEGG pathways: Metabolic pathways
BioCyc pathways: Leucine Catabolism
Reactome pathways: Branched-chain amino acid catabolism
GO function: flavin adenine dinucleotide binding (IEA); isovaleryl-CoA dehydrogenase activity (IEA)
GO process: leucine catabolic process (IEA)
GO component: mitochondrial matrix (IEA); mitochondrial membrane (IEA); mitochondrion (IDA)
Domains: Acyl-CoA dehydrogenase, conserved site; Acyl-CoA dehydrogenase/oxidase C-terminal; Acyl-CoA dehydrogenase/oxidase, N-terminal; Acyl-CoA dehydrogenase/oxidase, N-terminal and middle domain; Acyl-CoA oxidase/dehydrogenase, central domain